MetaCyc pathway: prunasin and amygdalin biosynthesis

10 reactions in ModelSEED biochemistry, ordered through shared intermediates.

1. rxn07454 | (Z)-phenylacetaldehyde-oxime hydro-lyase | (Z)-Phenylacetaldehyde oxime => H2O + Benzyl cyanide | EC 4.99.1.7
2. rxn44098 | unnamed reaction | O2 + Benzyl cyanide + Reduced flavin <=> H2O + H+ + Mandelonitrile + Flavin | EC 1.14.14.77
3. rxn40386 | UDP-D-glucose:(R)-mandelonitrile beta-D-glucosyltransferase | UDP-glucose + Mandelonitrile <=> UDP + H+ + (R)-Prunasin | EC 2.4.1.354; dG'0 -2.0 +/- 0.6 kcal/mol (eQuilibrator)
4. rxn40387 | unnamed reaction | UDP-glucose + (R)-Prunasin <=> UDP + H+ + (R)-Amygdalin | dG'0 -3.0 +/- 0.6 kcal/mol (eQuilibrator)
5. rxn16423 | L-phenylalanine,NADPH:oxygen oxidoreductase (N-hydroxylating) | NADPH + O2 + L-Phenylalanine => H2O + NADP + N-Hydroxy-L-phenylalanine | EC 1.14.13.124
6. rxn16424 | N-hydroxy-L-phenylalanine,NADPH:oxygen oxidoreductase (N-hydroxylating) | NADPH + O2 + H+ + N-Hydroxy-L-phenylalanine => H2O + NADP + N,N-Dihydroxy-L-phenylalanine | EC 1.14.13.124
7. rxn22372 | L-phenylalanine,NADPH:oxygen oxidoreductase (N-hydroxylating) | H+ + N,N-Dihydroxy-L-phenylalanine => H2O + CO2 + N-Benzylformamide
8. rxn22371 | RXN-12065.c | (Z)-Phenylacetaldehyde oxime => N-Benzylformamide
9. rxn43930 | phenylalanine N-hydroxylase | O2 + L-Phenylalanine + Reduced flavin <=> H2O + 2 H+ + Flavin + N-Hydroxy-L-phenylalanine
10. rxn40967 | phenylalanine N-hydroxylase | O2 + N-Hydroxy-L-phenylalanine + Reduced flavin <=> H2O + H+ + Flavin + N,N-Dihydroxy-L-phenylalanine

Classes: Cyanogenic Glucoside Biosynthesis; Nitrogen-Containing Glucoside Biosynthesis; Nitrogen-Containing Secondary Compound Biosynthesis; Secondary Metabolite Biosynthesis